Drug metabolism in Homo sapiens (part 2 of 7)
Subsystem of Recon3D flux-consistent model, a genome-scale metabolic model of Homo sapiens, version 3.01. It holds 573 reactions and 55 genes.

- Uridine-5'-Diphosphate-Glucuronate + 3-hydroxy S-ibuprofen → Uridine Diphosphate + 3-hydroxy S-ibuprofen-glucuronide in the endoplasmic reticulum. glucuronidation of S-3-hydroxy ibuprofen (EC 2.4.1.17), encoded by UGT1A3 or UGT1A9 or UGT2B7. PMID 9515184. The results demonstrate that the stereoselectivity in glucuronidation. S-(+)-Ibuprofen was preferentially conjugated. Following oral administration of ibuprofen, approximately 80% of the dose is recovered in urine as the hydroxy ; carboxy metabolites, respectively, as a mixture of conjugated ; unconjugated forms.
- 3-hydroxy S-ibuprofen-glucuronide [endoplasmic reticulum] ⇌ 3-hydroxy S-ibuprofen-glucuronide [cytosol]. 3HIBUPGLUC Sitr, no gene assigned.
- 3-hydroxy S-ibuprofen-glucuronide [cytosol] ⇌ 3-hydroxy S-ibuprofen-glucuronide [extracellular space]. release of 3-hydroxy S-ibuprofen-glucuronide into hepatic vein, no gene assigned. PMID 9515184. In 3 patients with rheumatoid arthritis receiving ibuprofen 600mg  daily for 5 weeks, 44% of the dose was excreted in urine within 24 hours; 8% was excreted as hydroxy buprofen ; 28% as carboxy ibuprofen. In 3 males given an oral dose of ibuprofen 200mg, 25% of the dose was excreted as hydroxy ibuprofen (free ; conjugated), 34% as carboxy ibuprofen (free ; conjugated) ; no unchanged ibuprofen could be detected.
- 3-hydroxy S-ibuprofen [endoplasmic reticulum] ⇌ 3-hydroxy S-ibuprofen [cytosol]. 3HIBUP Sitr, no gene assigned.
- 3-hydroxy S-ibuprofen [cytosol] ⇌ 3-hydroxy S-ibuprofen [extracellular space]. release of S-3-hydroxy-ibuprofen into hepatic vein, no gene assigned. PMID 9515184. In 3 patients with rheumatoid arthritis receiving ibuprofen 600mg  daily for 5 weeks, 44% of the dose was excreted in urine within 24 hours; 8% was excreted as hydroxy buprofen ; 28% as carboxy ibuprofen. In 3 males given an oral dose of ibuprofen 200mg, 25% of the dose was excreted as hydroxy ibuprofen (free ; conjugated), 34% as carboxy ibuprofen (free ; conjugated) ; no unchanged ibuprofen could be detected.
- Oxygen + 3-hydroxy S-ibuprofen → H2O + H+ + S-carboxy ibuprofen in the cytosol. oxidation of S-3-hydroxy ibuprofen to S-carboxy ibuprofen (EC 1.14.13.-), encoded by CYP2C9. PMID 9515184, 12296989, 9296349. Cytochrome P450 (CYP) 2C9 has been identified as the most important catalyst for formation of all the oxidative metabolites of R-() ; S-(+)-ibuprofen. The hydroxy ; carboxy metabolites have no apparent pharmacological activity. This reactions however, occurs in cytosol (PMID: 9296349). Carboxy-ibuprofen may further be metabolized to 2,4-carboxy phenyl propionic acid by unknown enzyme (PMID: 12296989). The reaction mechanism is different in formation in carboxy metabolite (no reducing eqivalent involved).
- S-carboxy ibuprofen [cytosol] ⇌ S-carboxy ibuprofen [extracellular space]. release of S-carboxy ibuprofen into hepatic vein, no gene assigned. PMID 9515184. In 3 patients with rheumatoid arthritis receiving ibuprofen 600mg  daily for 5 weeks, 44% of the dose was excreted in urine within 24 hours; 8% was excreted as hydroxy buprofen ; 28% as carboxy ibuprofen. In 3 males given an oral dose of ibuprofen 200mg, 25% of the dose was excreted as hydroxy ibuprofen (free ; conjugated), 34% as carboxy ibuprofen (free ; conjugated) ; no unchanged ibuprofen could be detected.
- S-carboxy ibuprofen [cytosol] ⇌ S-carboxy ibuprofen [endoplasmic reticulum]. CARIBUP Sitr, no gene assigned.
- Uridine-5'-Diphosphate-Glucuronate + S-carboxy ibuprofen → Uridine Diphosphate + S-carboxy ibuprofen glucuronide in the endoplasmic reticulum. glucuronidation of S-carboxy ibuprofen (EC 2.4.1.17), encoded by UGT1A3 or UGT1A9 or UGT2B7. PMID 9515184. The results demonstrate that the stereoselectivity in glucuronidation. S-(+)-Ibuprofen was preferentially conjugated. Following oral administration of ibuprofen, approximately 80% of the dose is recovered in urine as the hydroxy ; carboxy metabolites, respectively, as a mixture of conjugated ; unconjugated forms.
- S-carboxy ibuprofen glucuronide [cytosol] ⇌ S-carboxy ibuprofen glucuronide [endoplasmic reticulum]. CARIBUPGLU Sitr, no gene assigned.
- Taurine + ibuprofen-CoA-S form → H+ + CoA + taurine conjugate of S-ibuprofen in the cytosol. taurine conjugation of S-ibuprofen, no gene assigned. Conjugates of acidic compounds with taurine require the prior formation of the CoA thioester, ; it is therefore not surprising that ibuprofen is metabolised to its taurine conjugate. This is still a minor metabolite, accounting for only about 1.5 per cent of a dose of ibuprofen. The isomeric composition of the taurine conjugate indicates that, unexpectedly, S-ibuprofen is converted to the CoA thioester ; some S-ibuprofen is converted to the R enantiomer (Shirley et al., 1994). One proton added to the product side for element & charge balance.
- taurine conjugate of S-ibuprofen [cytosol] ⇌ taurine conjugate of S-ibuprofen [extracellular space]. release of taurine conjugate of S-ibuprofen into hepatic vein, no gene assigned. PMID 9515184. In 3 patients with rheumatoid arthritis receiving ibuprofen 600mg  daily for 5 weeks, 44% of the dose was excreted in urine within 24 hours; 8% was excreted as hydroxy buprofen ; 28% as carboxy ibuprofen. In 3 males given an oral dose of ibuprofen 200mg, 25% of the dose was excreted as hydroxy ibuprofen (free ; conjugated), 34% as carboxy ibuprofen (free ; conjugated) ; no unchanged ibuprofen could be detected.
- ibuprofen-R [extracellular space] ⇌ ibuprofen-R [cytosol]. passive diffusion of ibuprofen_R, no gene assigned. PMID 20726987, 10688277. diffusion of R-ibuprofen into the enterocytes. In rat jejunum, SLC16A1 & hPEPT1 transporters (PMID: 20726987). P-glycoprotein is an ATP dependant efflux pump for various drugs, expressed in small intestine & liver, but mostly in cancer cells ; not in normal cells (PMID: 10688277). P-glycoprotein, usually hinders effective absoprtion of drugs.
- ibuprofen-R [cytosol] ⇌ ibuprofen-R [endoplasmic reticulum]. IBUP Ritr, no gene assigned.
- Oxygen + H+ + NADPH + ibuprofen-R → H2O + NADP+ + 2-hydroxy-R-ibuprofen in the endoplasmic reticulum. oxidation of R-ibuprofen to 2-hydroxy-ibuprofen in heaptocytes (EC 1.14.13.-, 1.14.14.1), encoded by CYP2C9 or CYP2C8 or CYP3A4 or CYP2C19. PMID 9296349, 18787056. When  the  substrate  is  R-ibuprofen,  cytochrome  P450 produces  R-2-OHIbu  ;  two  diastereomeric  3-OHIbus  designated  R,S+  ;  R,R-3-OHIbu.  For  S-ibuprofen,  the  corresponding products  are  S-2-OHIbu  S.S-3+OHIbu  ;  S.R-OHIbu.  Invivo,  the  3-OHIbus undergo  nonmicrosomal  dehydrogenation  to  the corresponding  3-carboxyibuprofens. Collectively, the P450 reaction phenotype data described herein indicated that the respective contributions of  CYP2C9, CYP2C8, CYP3A4 ; CYP2C19 in HLM are ~50%, ~25%, 32%, ; 5% (2-hydroxylation of (R)-(-)-IBU) (PMID: 18787056).
- 2-hydroxy-R-ibuprofen [endoplasmic reticulum] ⇌ 2-hydroxy-R-ibuprofen [cytosol]. 2HIBUP Ritr, no gene assigned.
- 2-hydroxy-R-ibuprofen [cytosol] ⇌ 2-hydroxy-R-ibuprofen [extracellular space]. release of R-2-hydroxy-ibuprofen into hepatic vein, no gene assigned. PMID 9515184. In 3 patients with rheumatoid arthritis receiving ibuprofen 600mg  daily for 5 weeks, 44% of the dose was excreted in urine within 24 hours; 8% was excreted as hydroxy buprofen ; 28% as carboxy ibuprofen. In 3 males given an oral dose of ibuprofen 200mg, 25% of the dose was excreted as hydroxy ibuprofen (free ; conjugated), 34% as carboxy ibuprofen (free ; conjugated) ; no unchanged ibuprofen could be detected.
- Oxygen + H+ + NADPH + ibuprofen-R → H2O + NADP+ + 3-hydroxy R-ibuprofen in the endoplasmic reticulum. oxidation of R-ibuprofen to 3-hydroxy-ibuprofen in heaptocytes (EC 1.14.13.-, 1.14.14.1), encoded by CYP2C9 or CYP2C8 or CYP3A4 or CYP2C19. PMID 9296349, 18787056. Taken  together  these  data suggest  that  the  3-hydroxylations  of  ibuprofen  are  almost exclusively  CYP2C9  mediated,  whereas  the  2-hydroxylations  depend  on  other  CYPs,  such  as  CYP2C8.  This conclusion  is  consistent  with  the  high  correlation  between the  3-hydroxylations  but  not  between  the  3-  ;  2- hydroxylations. Collectively, the P450 reaction phenotype data described herein indicated that the respective contributions of  CYP2C9, CYP2C8, CYP3A4 ; CYP2C19 in HLM are ~85%, ~17%, 14%, ; <2% (3-hydroxylation of (R)-(-)-IBU) (PMID: 18787056).
- 3-hydroxy R-ibuprofen [endoplasmic reticulum] ⇌ 3-hydroxy R-ibuprofen [cytosol]. 3HIBUP Ritr, no gene assigned.
- 3-hydroxy R-ibuprofen [cytosol] ⇌ 3-hydroxy R-ibuprofen [extracellular space]. release of R-3-hydroxy-ibuprofen into hepatic vein, no gene assigned. PMID 9515184. In 3 patients with rheumatoid arthritis receiving ibuprofen 600mg  daily for 5 weeks, 44% of the dose was excreted in urine within 24 hours; 8% was excreted as hydroxy buprofen ; 28% as carboxy ibuprofen. In 3 males given an oral dose of ibuprofen 200mg, 25% of the dose was excreted as hydroxy ibuprofen (free ; conjugated), 34% as carboxy ibuprofen (free ; conjugated) ; no unchanged ibuprofen could be detected.
- Oxygen + 3-hydroxy R-ibuprofen → H2O + H+ + R-carboxy ibuprofen in the cytosol. oxidation of R-3-hydroxy ibuprofen to R-carboxy ibuprofen (EC 1.14.13.-), encoded by CYP2C9. PMID 9515184, 12296989, 9296349. Cytochrome P450 (CYP) 2C9 has been identified as the most important catalyst for formation of all the oxidative metabolites of R-() ; S-(+)-ibuprofen. The hydroxy ; carboxy metabolites have no apparent pharmacological activity. This reactions however, occurs in cytosol (PMID: 9296349). Carboxy-ibuprofen may further be metabolized to 2,4-carboxy phenyl propionic acid by unknown enzyme (PMID: 12296989). The reaction mechanism is different in formation in carboxy metabolite (no reducing eqivalent involved).
- R-carboxy ibuprofen [cytosol] ⇌ R-carboxy ibuprofen [extracellular space]. release of R-carboxy ibuprofen into hepatic vein, no gene assigned. PMID 9515184. In 3 patients with rheumatoid arthritis receiving ibuprofen 600mg  daily for 5 weeks, 44% of the dose was excreted in urine within 24 hours; 8% was excreted as hydroxy buprofen ; 28% as carboxy ibuprofen. In 3 males given an oral dose of ibuprofen 200mg, 25% of the dose was excreted as hydroxy ibuprofen (free ; conjugated), 34% as carboxy ibuprofen (free ; conjugated) ; no unchanged ibuprofen could be detected.
- Losartan-E3174/ losartan-M6 [extracellular space] ⇌ Losartan-E3174/ losartan-M6 [cytosol]. uptake of Losartan-E3174 into hepatocytes via diffusion, no gene assigned. PMID 16029066. diffusion reaction assumed due to lack of specific transport protein
- Chloride [cytosol] + Losartan-E3174/ losartan-M6 [extracellular space] ⇌ Chloride [extracellular space] + Losartan-E3174/ losartan-M6 [cytosol]. uptake of Losartan-E3174 into hepatocytes, no gene assigned. PMID 12024214. Losartan, an antagonist of the angiotensin II receptor (AT1-RA), ; its metabolite (EXP-3174) cis inhibited urate uptake ; the IC50 of losartan tended to be the same as that of probenecid consistent with the uricosuric property of losartan. URAT1 (GeneID:116085) is expresed in the renal cells ; losartan ; its active metabolite losartan-1374 was found to be its substrate, mediating antiport with organic anions (preferable chloride, can be substituted with bromide ; iodide).
- Chloride [cytosol] + Losartan-N2-glucuronide / Losartan-M7 [extracellular space] ⇌ Chloride [extracellular space] + Losartan-N2-glucuronide / Losartan-M7 [cytosol]. uptake of Losartan-N2-glucuronide / Losartan-M7 into hepatocytes, no gene assigned. PMID 12024214. Losartan, an antagonist of the angiotensin II receptor (AT1-RA), ; its metabolite (EXP-3174) cis inhibited urate uptake ; the IC50 of losartan tended to be the same as that of probenecid consistent with the uricosuric property of losartan. URAT1 (GeneID:116085) is expresed in the renal cells ; losartan ; its active metabolite losartan-1374 was found to be its substrate, mediating antiport with organic anions (preferable chloride, can be substituted with bromide ; iodide).
- Chloride [cytosol] + Losartan [extracellular space] ⇌ Chloride [extracellular space] + Losartan [cytosol]. uptake of losartan via antiport into enterocytes, no gene assigned. PMID 12024214. Losartan, an antagonist of the angiotensin II receptor (AT1-RA), ; its metabolite (EXP-3174) cis inhibited urate uptake ; the IC50 of losartan tended to be the same as that of probenecid consistent with the uricosuric property of losartan. URAT1 (GeneID:116085) is expresed in the renal cells ; losartan ; its active metabolite losartan-1374 was found to be its substrate, mediating antiport with organic anions (preferable chloride, can be substituted with bromide ; iodide).
- Chloride [extracellular space] + Torasemide-M1 [cytosol] ⇌ Chloride [cytosol] + Torasemide-M1 [extracellular space]. efflux of Torasemide-M1 into hepatic vein, no gene assigned. PMID 9474471, 16934049, 10919840. In healthy volunteers ; patients with normal renal function, approximately 20% of a dose of torasemide is eliminated unchanged in the urine. The high renal clearance of torasemide indicates that the major part of torasemide is secreted by the proximal tubular anion carrier system. Hence, organic anion antiport mechanism has been assumed for hepatocytes. OAT4 located in the kidney, exchanges organic anions (efflux) for chloride (uptake). In another study, authors found that large variation in the renal clearance of torsemide, which was partially explained by genetic variation in the luminally e
- Chloride [extracellular space] + Torasemide-M3 [cytosol] ⇌ Chloride [cytosol] + Torasemide-M3 [extracellular space]. efflux of Torasemide-M3 into hepatic vein, no gene assigned. PMID 9474471, 16934049, 10919840. In healthy volunteers ; patients with normal renal function, approximately 20% of a dose of torasemide is eliminated unchanged in the urine. The high renal clearance of torasemide indicates that the major part of torasemide is secreted by the proximal tubular anion carrier system. Hence, organic anion antiport mechanism has been assumed for hepatocytes. OAT4 located in the kidney, exchanges organic anions (efflux) for chloride (uptake). In another study, authors found that large variation in the renal clearance of torsemide, which was partially explained by genetic variation in the luminally e
- Chloride [extracellular space] + Torasemide-M5 [cytosol] ⇌ Chloride [cytosol] + Torasemide-M5 [extracellular space]. efflux of Torasemide-M5 into hepatic vein, no gene assigned. PMID 9474471, 16934049, 10919840. In healthy volunteers ; patients with normal renal function, approximately 20% of a dose of torasemide is eliminated unchanged in the urine. The high renal clearance of torasemide indicates that the major part of torasemide is secreted by the proximal tubular anion carrier system. Hence, organic anion antiport mechanism has been assumed for hepatocytes. OAT4 located in the kidney, exchanges organic anions (efflux) for chloride (uptake). In another study, authors found that large variation in the renal clearance of torsemide, which was partially explained by genetic variation in the luminally e
- Chloride [extracellular space] + Torasemide [cytosol] ⇌ Chloride [cytosol] + Torasemide [extracellular space]. efflux of Torasemide into hepatic vein, no gene assigned. PMID 9474471, 16934049, 10919840. In healthy volunteers ; patients with normal renal function, approximately 20% of a dose of torasemide is eliminated unchanged in the urine. The high renal clearance of torasemide indicates that the major part of torasemide is secreted by the proximal tubular anion carrier system. Hence, organic anion antiport mechanism has been assumed for hepatocytes. OAT4 located in the kidney, exchanges organic anions (efflux) for chloride (uptake). In another study, authors found that large variation in the renal clearance of torsemide, which was partially explained by genetic variation in the luminally e
- Bicarbonate [cytosol] + Torasemide [extracellular space] ⇌ Bicarbonate [extracellular space] + Torasemide [cytosol]. uptake of torasemide into enterocytes via antiport, no gene assigned. antiport transport for uptake of torasemide has been assumed, since, OATP1B1 mediates hepatic uptake of torasemide in an antipor manner, in exchange of bicarbonate.
- Bicarbonate [cytosol] + 2-hydroxy-atorvastatin-acid / ortho-hydroxy-atorvastatin acid [extracellular space] ⇌ Bicarbonate [extracellular space] + 2-hydroxy-atorvastatin-acid / ortho-hydroxy-atorvastatin acid [cytosol]. uptake of 2-hydroxy-atorvastatin-acid into hepatocytes, encoded by SLCO1B1 or SLCO2B1. PMID 21942630. OATP1B1 & OATP2B1 aid in hepatic uptake of atorvastatin.
- ATP + 2-hydroxy-atorvastatin-acid / ortho-hydroxy-atorvastatin acid → AMP + Diphosphate + 2-hydroxy-atorvastatin-lactone / ortho-hydroxy-atorvastatin lactone in the cytosol. conversion of 2-hydroxy-atorvastatin-acid to its lactone form in hepatocytes, no gene assigned. PMID 11038166, 14531725, 11950779. interconversion of lactone ; acid forms of atorvastatin.
- H2O + 2-hydroxy-atorvastatin-lactone / ortho-hydroxy-atorvastatin lactone → H+ + 2-hydroxy-atorvastatin-acid / ortho-hydroxy-atorvastatin acid in the cytosol. conversion of 2-hydroxy-atorvastatin-lactone to its acid form in hepatocytes (EC 3.1.1.2), encoded by PON3. PMID 11038166, 14531725, 11950779. interconversion of lactone ; acid forms of atorvastatin.
- H2O [cytosol] + ATP [cytosol] + 2-hydroxy-atorvastatin-acid / ortho-hydroxy-atorvastatin acid [cytosol] → H+ [cytosol] + ADP [cytosol] + Orthophosphate [cytosol] + 2-hydroxy-atorvastatin-acid / ortho-hydroxy-atorvastatin acid [extracellular space]. efflux of 2-hydroxy-atorvastatin-acid into bile, encoded by ABCC2 or ABCB1. PMID 17470524, 16258024. biliary route was the major route of atorvastatin ; its metabolites. 1% od orally administered atorvastatin was excreted in urine. Renal route is a minor route of elemination of atorvastatin ; its metabolites. ABCC2 aids in canalicular transport of this drug ; its metabolites.
- 2-hydroxy-atorvastatin-acid / ortho-hydroxy-atorvastatin acid [cytosol] ⇌ 2-hydroxy-atorvastatin-acid / ortho-hydroxy-atorvastatin acid [extracellular space]. efflux of 2-hydroxy-atorvastatin-acid into portal blood, no gene assigned. PMID 14531725, 9804052, 12036392, 18720283. atorvastatin ; its metabolites are secreted into the portal blood for delivery to liver to undergo further metabolism. The active acid form as well as the open acid forms of its derivates (i.e, ortho & para hydroxy atorvastatin) are potent inhibitors of HMG-CoA reductase in liver. However, the exact transporter involved has not been elucidated. Additionally, the lactone forms are more lypophyllic than the corresponding acid forms ; can peentrate tissues, which is associated with mytotoxic effects.
- 2-hydroxy-atorvastatin-acid / ortho-hydroxy-atorvastatin acid [endoplasmic reticulum] ⇌ 2-hydroxy-atorvastatin-acid / ortho-hydroxy-atorvastatin acid [cytosol]. 2HATVACIDitr, no gene assigned.
- H2O [cytosol] + ATP [cytosol] + 2-hydroxy-atorvastatin-lactone / ortho-hydroxy-atorvastatin lactone [cytosol] → H+ [cytosol] + ADP [cytosol] + Orthophosphate [cytosol] + 2-hydroxy-atorvastatin-lactone / ortho-hydroxy-atorvastatin lactone [extracellular space]. efflux of 2-hydroxy-atorvastatin-lactone into bile, encoded by ABCC2 or ABCB1. PMID 17470524, 16258024. biliary route was the major route of atorvastatin ; its metabolites. 1% od orally administered atorvastatin was excreted in urine. Renal route is a minor route of elemination of atorvastatin ; its metabolites. ABCC2 aids in canalicular transport of this drug ; its metabolites.
- 2-hydroxy-atorvastatin-lactone / ortho-hydroxy-atorvastatin lactone [cytosol] ⇌ 2-hydroxy-atorvastatin-lactone / ortho-hydroxy-atorvastatin lactone [extracellular space]. efflux of 2-hydroxy-atorvastatin-lactone into portal blood, no gene assigned. PMID 14531725, 9804052, 12036392, 18720283. atorvastatin ; its metabolites are secreted into the portal blood for delivery to liver to undergo further metabolism. The active acid form as well as the open acid forms of its derivates (i.e, ortho & para hydroxy atorvastatin) are potent inhibitors of HMG-CoA reductase in liver. However, the exact transporter involved has not been elucidated. Additionally, the lactone forms are more lypophyllic than the corresponding acid forms ; can peentrate tissues, which is associated with mytotoxic effects.
- Bicarbonate [cytosol] + 2-hydroxy-atorvastatin-lactone / ortho-hydroxy-atorvastatin lactone [extracellular space] ⇌ Bicarbonate [extracellular space] + 2-hydroxy-atorvastatin-lactone / ortho-hydroxy-atorvastatin lactone [cytosol]. uptake of 2-hydroxy-atorvastatin-lactone into hepatocytes, encoded by SLCO1B1 or SLCO2B1. PMID 21942630. OATP1B1 & OATP2B1 aid in hepatic uptake of atorvastatin.
- Bicarbonate [cytosol] + 3'-alpha,5'beta-dihydroxy-pravastatin / 3'-alpha5'beta6'beta-trihydroxy pravastatin [extracellular space] ⇌ Bicarbonate [extracellular space] + 3'-alpha,5'beta-dihydroxy-pravastatin / 3'-alpha5'beta6'beta-trihydroxy pravastatin [cytosol]. uptake of 3-alpha-5-beta-dihydroxy pravastatin by hepatocytes, encoded by SLCO1B1 or SLCO2B1. PMID 17177112. Pravastatin ; several other statins are actively transported from the portal blood into hepatocytes by the uptake transporter OATP1B1. Transporters that may play a limited role in the disposition of pravastatin include the uptake transporters OATP2B1 [previously known as OATP-B (SLCO2B1)].
- 3'-alpha,5'beta-dihydroxy-pravastatin / 3'-alpha5'beta6'beta-trihydroxy pravastatin [cytosol] ⇌ 3'-alpha,5'beta-dihydroxy-pravastatin / 3'-alpha5'beta6'beta-trihydroxy pravastatin [extracellular space]. 3-alpha-5-beta-dihydroxy pravastatin exit into portal blood, no gene assigned. PMID 11192473. transporter not identified, based on physiological evidence
- 3'-alpha,5'beta-dihydroxy-pravastatin / 3'-alpha5'beta6'beta-trihydroxy pravastatin [endoplasmic reticulum] ⇌ 3'-alpha,5'beta-dihydroxy-pravastatin / 3'-alpha5'beta6'beta-trihydroxy pravastatin [cytosol]. 35DHPVSitr, no gene assigned.
- Bicarbonate [cytosol] + 3'-S-hydroxy-pravastatin [extracellular space] ⇌ Bicarbonate [extracellular space] + 3'-S-hydroxy-pravastatin [cytosol]. uptake of 3-hydroxy pravastatin by hepatocytes, encoded by SLCO1B1 or SLCO2B1. PMID 17177112. Pravastatin ; several other statins are actively transported from the portal blood into hepatocytes by the uptake transporter OATP1B1. Transporters that may play a limited role in the disposition of pravastatin include the uptake transporters OATP2B1 [previously known as OATP-B (SLCO2B1)].
- H2O [cytosol] + ATP [cytosol] + 3'-S-hydroxy-pravastatin [cytosol] → H+ [cytosol] + ADP [cytosol] + Orthophosphate [cytosol] + 3'-S-hydroxy-pravastatin [extracellular space]. efflux of 3-S-hydroxy-pravastatin into bile, encoded by ABCC2 or ABCG2 or ABCB11. PMID 16714062, 17177112. in contrast to the transporters for exit into hepatic vein not being identified, biliary transporters has been characterized. MRP2, BCRP & BSEP are involved in pravastatin & its metabolites transport into bile.
- 3'-S-hydroxy-pravastatin [cytosol] ⇌ 3'-S-hydroxy-pravastatin [extracellular space]. 3-hydroxy pravastatin exit into portal blood, no gene assigned. PMID 11192473. transporter not identified, based on physiological evidence
- 3'-S-hydroxy-pravastatin [endoplasmic reticulum] ⇌ 3'-S-hydroxy-pravastatin [cytosol]. 3HPVSitr, no gene assigned.
- ATP + CoA + 3'-S-hydroxy-pravastatin → AMP + Diphosphate + 3'-S-hydroxy-pravastatin-CoA in the cytosol. 3HPVSCOAhc, no gene assigned.
- 3'-S-hydroxy-pravastatin-CoA [mitochondrion] ⇌ 3'-S-hydroxy-pravastatin-CoA [cytosol]. 3HPVSCOAitm, no gene assigned.
- 3'-S-hydroxy-pravastatin-CoA [cytosol] ⇌ 3'-S-hydroxy-pravastatin-CoA [peroxisome]. 3HPVSCOAitx, no gene assigned.
- 2 NAD+ + 2 CoA + Oxygen + 2 H2O + 3'-S-hydroxy-pravastatin-CoA → 2 H+ + 2 NADH + 2 Acetyl Coenzyme A + 2 Hydrogen Peroxide + 3'-S-hydroxy-pravastatin-tetranor-CoA in the peroxisome. beta oxidation of 3-S-hydroxy-pravastatin-CoA to tetranor-CoA in hepatocytes, peroxisomes (EC 1.3.3.6, 4.2.1.17, 1.1.1.35, 2.3.1.16), encoded by ACOX1 or EHHADH or HSD17B4 or ACAA1. PMID 1680649. 2 cycles of beta oxidation pravastatin metabolite in peroxisomes. Since, exact enzyme not identified, both peroxisomal & mitochondrial reactions has been included.
- Bicarbonate [cytosol] + 3-alpha-iso-pravastatin [extracellular space] ⇌ Bicarbonate [extracellular space] + 3-alpha-iso-pravastatin [cytosol]. uptake of 3-alpha-iso-pravastatin by hepatocytes, encoded by SLCO1B1 or SLCO2B1. PMID 17177112. Pravastatin ; several other statins are actively transported from the portal blood into hepatocytes by the uptake transporter OATP1B1. Transporters that may play a limited role in the disposition of pravastatin include the uptake transporters OATP2B1 [previously known as OATP-B (SLCO2B1)].
- H2O [cytosol] + ATP [cytosol] + 3-alpha-iso-pravastatin [cytosol] → H+ [cytosol] + ADP [cytosol] + Orthophosphate [cytosol] + 3-alpha-iso-pravastatin [extracellular space]. efflux of 3-alpha-iso-pravastatin into bile, encoded by ABCC2 or ABCG2 or ABCB11. PMID 16714062, 17177112. in contrast to the transporters for exit into hepatic vein not being identified, biliary transporters has been characterized. MRP2, BCRP & BSEP are involved in pravastatin & its metabolites transport into bile.
- 3-alpha-iso-pravastatin [cytosol] ⇌ 3-alpha-iso-pravastatin [extracellular space]. 3-alpha-iso-pravastatin exit into portal blood, no gene assigned. PMID 11192473. transporter not identified, based on physiological evidence
- 3-alpha-iso-pravastatin [endoplasmic reticulum] ⇌ 3-alpha-iso-pravastatin [cytosol]. 3ISPVSitr, no gene assigned.
- Bicarbonate [cytosol] + 4-hydroxy-atorvastatin-acid / para-hydroxy-atorvastatin acid [extracellular space] ⇌ Bicarbonate [extracellular space] + 4-hydroxy-atorvastatin-acid / para-hydroxy-atorvastatin acid [cytosol]. uptake of 4-hydroxy-atorvastatin-acid into hepatocytes, encoded by SLCO1B1 or SLCO2B1. PMID 21942630. OATP1B1 & OATP2B1 aid in hepatic uptake of atorvastatin.
- H2O [cytosol] + ATP [cytosol] + 4-hydroxy-atorvastatin-acid / para-hydroxy-atorvastatin acid [cytosol] → H+ [cytosol] + ADP [cytosol] + Orthophosphate [cytosol] + 4-hydroxy-atorvastatin-acid / para-hydroxy-atorvastatin acid [extracellular space]. efflux of 4-hydroxy-atorvastatin-acid into bile, encoded by ABCC2 or ABCB1. PMID 17470524, 16258024. biliary route was the major route of atorvastatin ; its metabolites. 1% od orally administered atorvastatin was excreted in urine. Renal route is a minor route of elemination of atorvastatin ; its metabolites. ABCC2 aids in canalicular transport of this drug ; its metabolites.
- 4-hydroxy-atorvastatin-acid / para-hydroxy-atorvastatin acid [cytosol] ⇌ 4-hydroxy-atorvastatin-acid / para-hydroxy-atorvastatin acid [extracellular space]. efflux of 4-hydroxy-atorvastatin-acid into portal blood, no gene assigned. PMID 14531725, 9804052, 12036392, 18720283. atorvastatin ; its metabolites are secreted into the portal blood for delivery to liver to undergo further metabolism. The active acid form as well as the open acid forms of its derivates (i.e, ortho & para hydroxy atorvastatin) are potent inhibitors of HMG-CoA reductase in liver. However, the exact transporter involved has not been elucidated. Additionally, the lactone forms are more lypophyllic than the corresponding acid forms ; can peentrate tissues, which is associated with mytotoxic effects.
- ATP + 4-hydroxy-atorvastatin-acid / para-hydroxy-atorvastatin acid → AMP + Diphosphate + 4-hydroxy-atorvastatin-lactone / para-hydroxy-atorvastatin lactone in the cytosol. conversion of 4-hydroxy-atorvastatin-lactone to its acid form in hepatocytes, no gene assigned. PMID 11038166, 14531725, 11950779. interconversion of lactone ; acid forms of atorvastatin.
- H2O + 4-hydroxy-atorvastatin-lactone / para-hydroxy-atorvastatin lactone → H+ + 4-hydroxy-atorvastatin-acid / para-hydroxy-atorvastatin acid in the cytosol. conversion of 4-hydroxy-atorvastatin-lactone to its acid form in hepatocytes (EC 3.1.1.2), encoded by PON3. PMID 11038166, 14531725, 11950779. interconversion of lactone ; acid forms of atorvastatin.
- 4-hydroxy-atorvastatin-acid / para-hydroxy-atorvastatin acid [endoplasmic reticulum] ⇌ 4-hydroxy-atorvastatin-acid / para-hydroxy-atorvastatin acid [cytosol]. 4HATVACIDitr, no gene assigned.
- H2O [cytosol] + ATP [cytosol] + 4-hydroxy-atorvastatin-lactone / para-hydroxy-atorvastatin lactone [cytosol] → H+ [cytosol] + ADP [cytosol] + Orthophosphate [cytosol] + 4-hydroxy-atorvastatin-lactone / para-hydroxy-atorvastatin lactone [extracellular space]. efflux of 4-hydroxy-atorvastatin-lactone into bile, encoded by ABCC2 or ABCB1. PMID 17470524, 16258024. biliary route was the major route of atorvastatin ; its metabolites. 1% od orally administered atorvastatin was excreted in urine. Renal route is a minor route of elemination of atorvastatin ; its metabolites. ABCC2 aids in canalicular transport of this drug ; its metabolites.
- 4-hydroxy-atorvastatin-lactone / para-hydroxy-atorvastatin lactone [cytosol] ⇌ 4-hydroxy-atorvastatin-lactone / para-hydroxy-atorvastatin lactone [extracellular space]. efflux of 4-hydroxy-atorvastatin-lactone into portal blood, no gene assigned. PMID 14531725, 9804052, 12036392, 18720283. atorvastatin ; its metabolites are secreted into the portal blood for delivery to liver to undergo further metabolism. The active acid form as well as the open acid forms of its derivates (i.e, ortho & para hydroxy atorvastatin) are potent inhibitors of HMG-CoA reductase in liver. However, the exact transporter involved has not been elucidated. Additionally, the lactone forms are more lypophyllic than the corresponding acid forms ; can peentrate tissues, which is associated with mytotoxic effects.
- Bicarbonate [cytosol] + 4-hydroxy-atorvastatin-lactone / para-hydroxy-atorvastatin lactone [extracellular space] ⇌ Bicarbonate [extracellular space] + 4-hydroxy-atorvastatin-lactone / para-hydroxy-atorvastatin lactone [cytosol]. uptake of 4-hydroxy-atorvastatin-lactone into hepatocytes, encoded by SLCO1B1 or SLCO2B1. PMID 21942630. OATP1B1 & OATP2B1 aid in hepatic uptake of atorvastatin.
- 4-hydroxy-atorvastatin-lactone / para-hydroxy-atorvastatin lactone [endoplasmic reticulum] ⇌ 4-hydroxy-atorvastatin-lactone / para-hydroxy-atorvastatin lactone [cytosol]. 4HATVLACitr, no gene assigned.
- Bicarbonate [cytosol] + 6-epipravastatin [extracellular space] ⇌ Bicarbonate [extracellular space] + 6-epipravastatin [cytosol]. uptake of 6-epi-pravastatin by hepatocytes, encoded by SLCO1B1 or SLCO2B1. PMID 17177112. Pravastatin ; several other statins are actively transported from the portal blood into hepatocytes by the uptake transporter OATP1B1. Transporters that may play a limited role in the disposition of pravastatin include the uptake transporters OATP2B1 [previously known as OATP-B (SLCO2B1)].
- H2O [cytosol] + ATP [cytosol] + 6-epipravastatin [cytosol] → H+ [cytosol] + ADP [cytosol] + Orthophosphate [cytosol] + 6-epipravastatin [extracellular space]. efflux of 6-epipravastatin into bile, encoded by ABCC2 or ABCG2 or ABCB11. PMID 16714062, 17177112. in contrast to the transporters for exit into hepatic vein not being identified, biliary transporters has been characterized. MRP2, BCRP & BSEP are involved in pravastatin & its metabolites transport into bile.
- 6-epipravastatin [cytosol] ⇌ 6-epipravastatin [extracellular space]. 6-epi-pravastatin exit into portal blood, no gene assigned. PMID 11192473. transporter not identified, based on physiological evidence
- Bicarbonate [cytosol] + atorvastatin-acid [extracellular space] ⇌ Bicarbonate [extracellular space] + atorvastatin-acid [cytosol]. uptake of atorvastatin by enterocytes, encoded by SLCO2B1. PMID 21710988. OATP2B1 expressed at the apical surface of enterocytes mediates uptake of atrovastatin. The transporter is an organic anion antiporter.
- H+ [extracellular space] + atorvastatin-acid [extracellular space] ⇌ H+ [cytosol] + atorvastatin-acid [cytosol]. uptake of atorvastatin by enterocytes by MCT1, encoded by SLC16A1. PMID 10751037, 14695265, 9639576. in Caco 2 cell model, it was shown that atorvastatin is a substrate for MCT & passive diffusion is a minor pathway for absoprtion of atorvastatin in Caco 2 cells.
- atorvastatin-acid [extracellular space] ⇌ atorvastatin-acid [cytosol]. passive diffusion of atorvastatin into enterocytes, no gene assigned. PMID 21710988, 14531725. OATP2B1 is more significant for intestinal uptake of rosuvastatin, fluvastatin ; pravastatin. Atorvastatin, cerivastatin ; pitavastatin undergo more often passive diffusion. The intestinal permeability of atorvastatin is high at the physiologically relevant intestinal luminal pH of 6-6.5 ; predicts complete absoprtion (PMID: 14531725).
- H2O [cytosol] + ATP [cytosol] + atorvastatin-acid [cytosol] → H+ [cytosol] + ADP [cytosol] + Orthophosphate [cytosol] + atorvastatin-acid [extracellular space]. efflux of atorvastatin acid by P-gp from the enterocytes into lumen (EC 3.6.3.44), encoded by ABCB1. PMID 10751037, 15616150. Wu et al showed that atorvastatin was secreted across the apical surface of Caco-2 cell monolayers via P-glycoprotein-mediated efflux.
- ATP + atorvastatin-acid → AMP + Diphosphate + atorvastatin-lactone in the cytosol. lactonization of atorvastatin in hepatocytes, no gene assigned. PMID 11038166, 14531725, 11950779. interconversion of lactone ; acid forms of atorvastatin.
- H2O + atorvastatin-lactone → H+ + atorvastatin-acid in the cytosol. conversion of lactone to acid form of atorvastatin in hepatocytes (EC 3.1.1.2), encoded by PON3. PMID 11038166, 14531725, 11950779. interconversion of lactone ; acid forms of atorvastatin.
- atorvastatin-acid [cytosol] ⇌ atorvastatin-acid [endoplasmic reticulum]. ATVACIDitr, no gene assigned.
- Oxygen + H+ + NADPH + atorvastatin-acid → H2O + NADP+ + 2-hydroxy-atorvastatin-acid / ortho-hydroxy-atorvastatin acid in the endoplasmic reticulum. oxidation of atorvastatin acid to 2-hydroxy-atorvastatin-acid in hepatocytes (EC 1.14.13.-, 1.14.14.1), encoded by CYP3A4 or CYP3A5 or CYP2C8. PMID 14531725, 9804052, 12036392, 15998357, 16388406, 18720283. liver microsomes metabolize atorvastatin to two important metabolites, i.e., ortho & para-hydroxy metabolites. CYP3A4 & 5 metabolize the lactone forms, while CYP2C8 for acid forms.
- Uridine-5'-Diphosphate-Glucuronate + 2-hydroxy-atorvastatin-acid / ortho-hydroxy-atorvastatin acid → Uridine Diphosphate + 2-hydroxy-atorvastatin-acyl-glucuronide in the endoplasmic reticulum. glucuronidation of 2-hydroxy-atorvastatin-acid in hepatocytes (EC 2.4.1.17), encoded by UGT1A3 or UGT1A4. PMID 17470524, 16258024. biliary route was the major route of atorvastatin ; its metabolites. 1% od orally administered atorvastatin was excreted in urine. Renal route is a minor route of elemination of atorvastatin ; its metabolites. ABCC2 aids in canalicular transport of this drug ; its metabolites.
- 2-hydroxy-atorvastatin-acyl-glucuronide [endoplasmic reticulum] ⇌ 2-hydroxy-atorvastatin-acyl-glucuronide [cytosol]. 2HATVACIDGLUCitr, no gene assigned.
- H2O [cytosol] + ATP [cytosol] + 2-hydroxy-atorvastatin-acyl-glucuronide [cytosol] → H+ [cytosol] + ADP [cytosol] + Orthophosphate [cytosol] + 2-hydroxy-atorvastatin-acyl-glucuronide [extracellular space]. efflux of 2-hydroxy-atorvastatin-acyl-glucuronide into bile, encoded by ABCC2 or ABCB1. PMID 17470524, 16258024. biliary route was the major route of atorvastatin ; its metabolites. 1% od orally administered atorvastatin was excreted in urine. Renal route is a minor route of elemination of atorvastatin ; its metabolites. ABCC2 aids in canalicular transport of this drug ; its metabolites. Glucuronidated metabolites were found in the bile of t-tube drainage patients.